Methane metabolism in an organism that the file does not name
Subsystem of Published model iPP668, a genome-scale metabolic model of an organism that the file does not name. It holds 1 reaction.
The model file names no subsystems; reactions are grouped by the subsystem or pathway that their identifiers have in BiGG, VMH, KEGG or MetaCyc, so a group may be only a fragment of its pathway.

1. Formate dehydrogenase, EC 1.2.1.2
   for + nad → co2 + nadh  (cytoplasm)